Reaction: 4-Chloro-2-nitrophenyl-alpha-D-glucopyranoside <-> 1,5-Anhydro-D-fructose + 4-Chloro-2-nitrophenol (SABIO-RK)
MetaNetX Reaction: MNXR133539

Gracilariopsis sp.: exo-(1->4)-alpha-D-glucan lyase (EC 4.2.2.13). Source: Detailed dissection of a new mechanism for glycoside cleavage: alpha-1,4-glucan lyase (PMID 14596624).
  4-Chloro-2-nitrophenyl-alpha-D-glucopyranoside => 1,5-Anhydro-D-fructose + 4-Chloro-2-nitrophenol; rate law Michaelis-Menten; pH 6, 30 °C; Km(4-Chloro-2-nitrophenyl-alpha-D-glucopyranoside) 0.0027 M, kcat/Km(4-Chloro-2-nitrophenyl-alpha-D-glucopyranoside) 2300 M^-1 s^-1, kcat 6.3 s^-1, concentration(4-Chloro-2-nitrophenyl-alpha-D-glucopyranoside) 0.0008 to 0.008 M, pKa 6.45